# C1b-C2a:O1a-*:C1c-C2c; C1c-C2c:*-*:C1b+C1c+O2b-C2a+C1c+O2b
KEGG reaction class RC01099 (atom-type changes at the reaction centre, the different atoms and the matched atoms)

Substrate-product pairs:
3-Phospho-D-erythronate / Phosphoenol-4-deoxy-3-tetrulosonate

Reactions:
3-Phospho-D-erythronate <=> Phosphoenol-4-deoxy-3-tetrulosonate + H2O (R04206)
